A lipid-related gene of Macaca mulatta (LIPID MAPS Proteome Database).

Cofactor: Note=Zinc. ;
KEGG pathways: Chemical carcinogenesis; Drug metabolism - cytochrome P450; Fatty acid degradation; Glycolysis / Gluconeogenesis; Metabolic pathways; Metabolism of xenobiotics by cytochrome P450; Retinol metabolism; Tyrosine metabolism
GO function: oxidoreductase activity (IEA); zinc ion binding (IEA)
Domains: Alcohol dehydrogenase GroES-like; Alcohol dehydrogenase superfamily, zinc-type; Alcohol dehydrogenase, C-terminal; Alcohol dehydrogenase, zinc-type, conserved site; GroES (chaperonin 10)-like; NAD(P)-binding domain

Together, these records describe ADH1C, alcohol dehydrogenase 1C (class I), gamma polypeptide (Macaca mulatta).